Taenia saginata infection
KEGG disease H01152
Category: Parasitic infectious disease

Taenia saginata (beef tapeworm) infection, which causes chronic abdominal pain or persistent diarrhea, is caused by the ingestion of the larval stage of cysticerci in beef. T. saginata is distributed worldwide but has the highest prevalence in Southern and Eastern Africa.

[Pathogens]
  Taenia saginata

[Classification]
  Human diseases in ICD-11 classification > 01 Certain infectious or parasitic diseases > Parasitic diseases > Helminthiases > Diseases due to cestodes > 1F76  Taeniasis
  Genome-based classification of infectious diseases > Parasitic infections (animals) > Infections caused by flat worms

[Cross-references]
  ICD-11: 1F76.1
  MeSH: D013622

[References]
  Silva CV and Costa-Cruz JM. A glance at Taenia saginata infection, diagnosis, vaccine, biological control and treatment. Infect Disord Drug Targets 10:313-21 (2010) doi:10.2174/187152610793180894
  Hirasaki S et al. Long-term Taenia saginata infection successfully treated with meglumine/diatrizoate sodium. Intern Med 51:177-9 (2012) doi:10.2169/internalmedicine.51.6499
